MNXR168500: reaction in the MetaNetX namespace

Reaction: 1-dodecanoylglycerol (MNXM146043) + H2O (WATER) = H(+) (MNXM1) + dodecanoate (MNXM402) + glycerol (MNXM89612)
Mass and charge balanced.

The same reaction in each source database:
- Rhea 44316: 1-dodecanoylglycerol + H2O = dodecanoate + glycerol + H(+)
